congenital progressive hydronephrosis
Mus musculus, PhosphoSitePlus disease-associated sites

Proteins with other changes (1):
- Aqp2 (aquaporin 2): S256-p mutation of site (in mice); PMID 16641094
